MNXR181507: alcohol dehydrogenase [NAD(P)+]

Reaction: NADH (MNXM10) + (S)-(-)-citronellal (MNXM6560) = (S)-cis-verbenol (MNXM30094) + NAD(+) (MNXM8)
Not balanced or not checked.
EC numbers: 1.1.1.71 (alcohol dehydrogenase [NAD(P)(+)])

The same reaction in each source database:
- ModelSEED rxn36181 (alcohol dehydrogenase [NAD(P)+]; ALCOHOL-DEHYDROGENASE-NADP+-RXN.c.metaexp.CPD-7986_CPD-8832_NAD_NADH; alcohol dehydrogenase [NAD(P)]; alcohol:NAD(P)+ oxidoreductase; aldehyde reductase (NADPH/NADH); retinal reductase): NAD + 3 H+ + (+)-cis-verbenol = NADH + (S)-(-)-Citronellal
